A KEGG ortholog group

Functional classification:
  KEGG Orthology (KO) > Brite Hierarchies > Protein families: genetic information processing > Ribosome biogenesis
  Enzymes > 3. Hydrolases > 3.1  Acting on ester bonds > 3.1.26  Endoribonucleases producing 5'-phosphomonoesters > 3.1.26.8  this ortholog
  Ribosome biogenesis > Prokaryotic type > rRNA processing factors

The ortholog described above: ribonuclease M5
KEGG ortholog K05985
Symbol: rnmV
EC: 3.1.26.8

Genes in model organisms:
  Bacillus subtilis subsp. subtilis 168: rnmV

Cross-references:
  COG: COG1658
  GO: 0043822

References:
  Allemand F et al. The 5S rRNA maturase, ribonuclease M5, is a Toprim domain family member. Nucleic Acids Res 33:4368-76 (2005) PMID:16077031
  Sogin ML and Pace NR. In vitro maturation of precursors of 5S ribosomal RNA from Bacillus subtilis. Nature 252:598-600 (1974) PMID:4215038
